Reaction: decanedioate (MNXM730743) [side 1] = decanedioate (MNXM730743) [side 2]
Mass and charge balanced. Transport between compartments.
Compounds:
- decanedioate (MNXM730743; chebi:76283), C10H16O4, charge -2, SMILES O=C([O-])CCCCCCCCC(=O)[O-]

The same reaction in each source database:
- BiGG: Sebacicacid [model boundary] = Sebacicacid [extracellular]
- BiGG: Sebacicacid [cytosol] = Sebacicacid [peroxisome]
- BiGG: Sebacicacid [extracellular] = Sebacicacid [cytosol]
- VMH: sebacicacid [cytosol] => sebacicacid [extracellular]
- VMH: sebacicacid [peroxisome] => sebacicacid [cytosol]

Names: Exchange of Sebacic Acid; Transport of sebacic acid into cytosol (diffusion); Transport of Sebacic Acid by Diffusion

Source identifiers: BiGG EX_sebacid_e, BiGG SEBACIDTD, BiGG SEBACIDtd, VMH SEBACIDtd, VMH SEBACIDtx
MetaNetX MNXR104306
